# Q7TRX9
Organism: Mus musculus

Ligands in cell-cell communication lists:
- Col2a1 (Collagen alpha-1(II) chain): listed by OmniPath ligrecextra